Protein: Blk (Blk proto-oncogene, Src family tyrosine kinase)
Species: Mus musculus
Database: PhosphoSitePlus regulatory sites
Protein type: EC 2.7.10.2; KINASE; Kinase, protein; Protein kinase, TK; Protein kinase, tyrosine (non-receptor)
UniProt: P16277

Modified sites with a known effect (1):
- Y495 phosphorylation: YTATEGQyELQP___ | function: protein stabilization; enzymatic activity, inhibited | process: cell growth, altered | note: Constitutively active mutant developed lymphomas. Tyrosine phosphorylated proteins such as PLC-gamma and PI3K,  were seen in tumors. | PMID 10449731; 9636152
